Berzins2022 - Crypthecodinium cohnii medium scale model (BioModels MODEL2112300001): Lipoic acid metabolism
Organism: Crypthecodinium cohnii
2 reactions.

reaction | equation | compartment | EC | gene rule | PMID
R12427: octanoyl-[acp]:lipoyl-carrier-protein-E2 N-octanoyltransferase | Octanoyl-[acp] + Lipoyl-carrier protein E2 <-> Acyl-carrier protein + [Lipoyl-carrier protein E2]-N6-octanoyl-L-lysine | cytoplasm | 2.3.1.181 | - | -
R12431: octanoyl-CoA:lipoyl-carrier-protein-E2 N-octanoyltransferase | Octanoyl-CoA + Lipoyl-carrier protein E2 <-> CoA + [Lipoyl-carrier protein E2]-N6-octanoyl-L-lysine | cytoplasm | 2.3.1.- | - | -